Pathway: L-methionine biosynthesis via de novo pathway
Organism: Streptococcus thermophilus (strain CNRZ 1066)

Class: Amino-acid biosynthesis

Sub-pathway: O-acetyl-L-homoserine from L-homoserine
Step 1 of 1: Homoserine O-acetyltransferase, gene metAA (str1222), UniProt Q5LZD5, EC 2.3.1.31
  L-homoserine + acetyl-CoA = O-acetyl-L-homoserine + CoA [RHEA:13701]
  Location: Cytoplasm
  Function: Transfers an acetyl group from acetyl-CoA to L-homoserine, forming acetyl-L-homoserine.
  Evidence for the pathway: by sequence model
